ELOB
Organism: Homo sapiens
Identifier: Q15370
Protein name: Elongin-B

Regulation collected from pathway and interaction resources:
Signalling regulators without a cited paper, each activates ELOB: ADRM1, HSPB1, IDE, PAAF1, POMP, PSMA1, PSMA2, PSMA3, PSMA4, PSMA5, PSMA6, PSMA7, PSMA8, PSMB1, PSMB10, PSMB11, PSMB2, PSMB3, PSMB4, PSMB5, PSMB6, PSMB7, PSMB8, PSMB9, PSMC1, PSMC2, PSMC3, PSMC4, PSMC5, PSMC6, PSMD1, PSMD10, PSMD11, PSMD12, PSMD13, PSMD14, PSMD2, PSMD3, PSMD4, PSMD5, PSMD6, PSMD7, PSMD8, PSMD9, PSME1, PSME2, PSME3, PSME4, PSMF1, RAD23B, SEM1, SLC10A2, TRIP12, UBE3A, UBE3C, UBQLN1, UBR1, UBXN1, UCHL5 [Wang]
Binding partners, no direction known: ASB8 [HINT, HPRD, SPIKE; PMID 12559969, 33961781, 16189514]; ASB9 [HINT, Lit-BM-17; PMID 23806657, 23837592, 32513959, 33961781, 20302626, 24337577]; CFTR [HINT, SPIKE; PMID 17110338, 26618866, 29924966, 17145710]; CUL5 [HINT, InnateDB, Lit-BM-17, Wang; PMID 11384984, 20463065, 23098073, 23806657, 24390320, 24390335, 24402281, 24438103, 21145461, 14564014, 15574593, 16530799, 17351129, 21119685, 22479405, 24076655, 25499913]; ELOA [HINT, HPRD; PMID 10692460, 7660129, 10587522]; ELOC [BioGRID, HINT, HPRD, HuRI, IntAct, Lit-BM-17, MPPI, SPIKE, Wang; PMID 10224134, 23988114, 10205047, 10449727, 10587522, 11739384, 12004076, 12050673, 12149480, 16675548, 17922844, 17997974, 18562529, 19159283, 21822215, 22369643, 23065727, 23102223, 23806657, 23837592, 24225024, 24402281, 24436777, 25166285, 25661653, 26121586, 27811928, 28288108, 28591624, 28853884, 29401731, 29650462, 29674694, 29949369, 30040896, 30135421, 31178587, 31182716, 31444342, 31746102, 31830442, 32513959, 32697072, 33596073, 34586829, 34700328, 34857742, 35551201, 36202813, 36216795, 36329119, 36638173, 36749883, 36754086, 36805027, 37354907, 37443112, 37640699, 37708384, 37816714, 37844242, 37914719, 37919549, 37932450, 37942685, 38177675, 38180485, 38326650, 38360992, 38382526, 38418882, 38548768, 38670995, 38789685, 7660129, 16189514, 20211142, 21516116, 25416956, 32296183, 23333304, 9447969]; FEM1B [HINT, InnateDB; PMID 15601820, 38670995]; LRRC41 [HPRD, InnateDB, SPIKE; PMID 11384984, 15601820, 16189514]; MED8 [Lit-BM-17, SPIKE; PMID 12149480, 17145710]; RAB40C [HINT, InnateDB; PMID 15601820, 33961781]; RBX1 [HINT, SPIKE, Wang; PMID 12149480, 35551201, 38670995, 17145710]; SOCS3 [HINT, HPRD, InnateDB; PMID 15601820, 33961781, 10051596]; SOCS4 [HINT, InnateDB; PMID 17997974]; SPSB2 [HINT, InnateDB; PMID 15601820, 33961781]; VHL [HINT, HPRD, InnateDB, IntAct, Lit-BM-17, MPPI, SPIKE; PMID 10205047, 10449727, 10587522, 10635329, 12004076, 12050673, 15601820, 17353931, 17986458, 18323857, 20871634, 22369643, 23065727, 23102223, 24436777, 25166285, 25661653, 27811928, 28288108, 28853884, 29650462, 29949369, 30040896, 30135421, 31178587, 31444342, 31746102, 32697072, 33596073, 33961781, 34416073, 34586829, 35271311, 36202813, 36216795, 36329119, 36749883, 37354907, 37443112, 37708384, 37914719, 37919549, 37942685, 38180485, 38382526, 38548768, 7660130, 9122164, 9447969, 9751722, 7660122, 10823831, 12048197, 12604794, 14636579, 15060148, 15935760, 16503656, 17339318, 17922844, 18173839, 18187417, 19030229, 20049704, 21942715, 22234250, 22286099, 24469044, 25500545, 26735018, 26751167, 27517496, 17145710]

Intercellular roles and location: intracellular
NetPath pathways: Notch